DNA-directed RNA polymerase subunit E'
KEGG ortholog K03049
Symbol: rpoE1
EC: 2.7.7.6

Pathways
RNA polymerase (map03020)

Functional classification
KEGG Orthology (KO) > Brite Hierarchies > Protein families: genetic information processing > Transcription machinery
Enzymes > 2. Transferases > 2.7  Transferring phosphorus-containing groups > 2.7.7  Nucleotidyltransferases > 2.7.7.6  DNA-directed RNA polymerase
Transcription machinery > Prokaryotic type > Archaeal type > RNA polymerase > Core subunits
RNA polymerases [br01611.html] > RNA polymerases in prokaryotes and eukaryotes

Cross-references
COG: COG1095
GO: 0003899

References
Hirata A and Murakami KS. Archaeal RNA polymerase. Curr Opin Struct Biol 19:724-31 (2009) doi:10.1016/j.sbi.2009.10.006
